Equation: spermidine(out) + ATP + H2O = spermidine(in) + ADP + phosphate + H(+)
Left side:
- spermidine [spermidine(3+)] (outside): CHEBI:57834; formula C7H22N3, charge 3; SMILES [NH3+]CCCC[NH2+]CCC[NH3+]
- ATP [ATP(4−)]: CHEBI:30616; formula C10H12N5O13P3, charge -4; SMILES Nc1ncnc2c1ncn2[C@@H]1O[C@H](COP(=O)([O-])OP(=O)([O-])OP(=O)([O-])[O-])[C@@H](O)[C@H]1O
- H2O [water]: CHEBI:15377; formula H2O, charge 0; SMILES O
Right side:
- spermidine [spermidine(3+)] (inside): CHEBI:57834; formula C7H22N3, charge 3; SMILES [NH3+]CCCC[NH2+]CCC[NH3+]
- ADP [ADP(3−)]: CHEBI:456216; formula C10H12N5O10P2, charge -3; SMILES Nc1ncnc2c1ncn2[C@@H]1O[C@H](COP(=O)([O-])OP(=O)([O-])[O-])[C@@H](O)[C@H]1O
- phosphate [hydrogenphosphate]: CHEBI:43474; formula HO4P, charge -2; SMILES O=P([O-])([O-])O
- H(+) [hydron]: CHEBI:15378; formula H, charge 1; SMILES [H+]
Reaction SMILES (left to right): [NH3+]CCCC[NH2+]CCC[NH3+].NC1=NC=NC2=C1N=CN2[C@@H]1O[C@H](COP(=O)([O-])OP(=O)([O-])OP(=O)([O-])[O-])[C@@H](O)[C@H]1O.[H]O[H]>>[NH3+]CCCC[NH2+]CCC[NH3+].NC1=NC=NC2=C1N=CN2[C@@H]1O[C@H](COP(=O)([O-])OP(=O)([O-])[O-])[C@@H](O)[C@H]1O.O=P([O-])([O-])O.[H+]
Status: approved, transport across a membrane, chemically balanced.

Enzymes curated in Swiss-Prot (5 proteins, 3 organisms):
- Homo sapiens (Human): ATP13A4 (Q4VNC1; curator inference; PMID:37371498); ATP13A2 (Q9NQ11; experimental; PMID:31996848)
- Gallus gallus (Chicken): ATP13A4 (Q5ZKB7; by similarity)
- Mus musculus (Mouse): Atp13a4 (Q5XF90; by similarity); Atp13a2 (Q9CTG6; by similarity)

Literature: PMID:8366082, PMID:31996848

Enzyme classification: EC 7.6.2.11, ABC-type polyamine transporter
Gene Ontology function: GO:0015417 ABC-type polyamine transporter activity
Cross-references: EcoCyc ABC-24-RXN; MetaCyc ABC-24-RXN
Rhea entry RHEA:29999.
